andrographolide
Mus musculus, Comparative Toxicogenomics Database, MeSH C030419

Andrographolide results in increased expression of mRNA:
- Akr1c14, Akr1c19, Cbr3, CES3, Cyp2a4, Cyp2b10, Cyp2b9, Cyp8b1, Ddc, Gstm3, Gstm4, Nqo1, Slc1a4, Slc7a11, Srxn1, STH, Tdo2, Ugt1a6a, Ugt2b35 (PMID 19737545)
- Cyp1a1, Cyp1a2 (PMID 17825862)

Andrographolide results in decreased expression of mRNA:
- Cdh17, Myo18b, Or6c8, Sbpl, Thbs1 (PMID 19737545)

Andrographolide results in increased activity of protein:
- Cyp1a1 (PMID 17825862)
- Cyp2b10 (PMID 21094198)

Andrographolide results in increased expression of protein:
- Gclm, Hmox1 (PMID 29355602)

Interactions in context:
- [andrographolide co-treated with beta-Naphthoflavone] results in increased expression of ABCC4 mRNA (PMID 19737545)
- andrographolide inhibits the reaction [Acetaminophen results in increased expression of ACTA2 mRNA] (PMID 29355602)
- andrographolide inhibits the reaction [Acetaminophen results in increased expression of ACTA2 protein] (PMID 29355602)
- andrographolide inhibits the reaction [TGFB1 protein results in increased expression of ACTA2 mRNA] (PMID 31706003)
- andrographolide inhibits the reaction [TGFB1 protein results in increased expression of ACTA2 protein] (PMID 31706003)
- andrographolide inhibits the reaction [Tobacco Smoke Pollution results in increased expression of ACTA2 protein] (PMID 31128153)
- NFE2L2 gene mutant form inhibits the reaction [andrographolide inhibits the reaction [Acetaminophen results in increased expression of ACTA2 protein]] (PMID 29355602)
- [andrographolide co-treated with beta-Naphthoflavone] results in increased expression of ADH7 mRNA (PMID 19737545)
- [andrographolide co-treated with beta-Naphthoflavone] results in increased expression of AKR1C14 mRNA (PMID 19737545)
- [andrographolide co-treated with beta-Naphthoflavone] results in increased expression of AKR1C19 mRNA (PMID 19737545)
- [andrographolide co-treated with beta-Naphthoflavone] results in decreased expression of ANKRD1 mRNA (PMID 19737545)
- [andrographolide co-treated with beta-Naphthoflavone] results in increased expression of AOX3 mRNA (PMID 19737545)
- [andrographolide co-treated with beta-Naphthoflavone] results in decreased expression of BHMT mRNA (PMID 19737545)
- [andrographolide co-treated with beta-Naphthoflavone] results in increased expression of BLVRB mRNA (PMID 19737545)
- andrographolide inhibits the reaction [TGFB1 protein results in decreased cleavage of CASP3 protein] (PMID 31706003)
- andrographolide inhibits the reaction [[Tobacco Smoke Pollution results in increased abundance of Particulate Matter] which results in increased cleavage of CASP3 protein] (PMID 37987454)
- [andrographolide co-treated with Polylactic Acid-Polyglycolic Acid Copolymer] inhibits the reaction [sodium arsenite results in decreased activity of CAT protein] (PMID 26485141)
- andrographolide inhibits the reaction [sodium arsenite results in decreased activity of CAT protein] (PMID 26485141)
- [andrographolide co-treated with beta-Naphthoflavone] results in increased expression of CBR1 mRNA (PMID 19737545)
- [andrographolide co-treated with beta-Naphthoflavone] results in increased expression of CBR3 mRNA (PMID 19737545)
- [andrographolide co-treated with beta-Naphthoflavone] results in decreased expression of CCL2 mRNA (PMID 19737545)
- [andrographolide co-treated with beta-Naphthoflavone] results in decreased expression of CCN2 mRNA (PMID 19737545)
- andrographolide inhibits the reaction [[1-Methyl-3-isobutylxanthine co-treated with Dexamethasone co-treated with INS1 protein] results in increased expression of CCNE1 protein] (PMID 27475717)
- andrographolide inhibits the reaction [Tobacco Smoke Pollution results in decreased expression of CDH1 protein] (PMID 31128153)
- [andrographolide co-treated with beta-Naphthoflavone] results in decreased expression of CDH17 mRNA (PMID 19737545)
- andrographolide inhibits the reaction [Tobacco Smoke Pollution results in increased expression of CDH2 protein] (PMID 31128153)
- andrographolide inhibits the reaction [[1-Methyl-3-isobutylxanthine co-treated with Dexamethasone co-treated with INS1 protein] results in increased expression of CDK2 protein] (PMID 27475717)
- andrographolide affects the reaction [[1-Methyl-3-isobutylxanthine co-treated with Dexamethasone co-treated with INS1 protein] affects the expression of CEBPA mRNA] (PMID 27475717)
- andrographolide inhibits the reaction [[1-Methyl-3-isobutylxanthine co-treated with Dexamethasone co-treated with INS1 protein] results in increased expression of CEBPA protein] (PMID 27475717)
- andrographolide affects the reaction [[1-Methyl-3-isobutylxanthine co-treated with Dexamethasone co-treated with INS1 protein] affects the expression of CEBPB mRNA] (PMID 27475717)
- andrographolide inhibits the reaction [[1-Methyl-3-isobutylxanthine co-treated with Dexamethasone co-treated with INS1 protein] results in increased expression of and results in increased phosphorylation of CEBPB protein] (PMID 27475717)
- [andrographolide co-treated with beta-Naphthoflavone] results in increased expression of CES3 mRNA (PMID 19737545)
- [andrographolide co-treated with beta-Naphthoflavone] results in decreased expression of CISH mRNA (PMID 19737545)
- [andrographolide co-treated with beta-Naphthoflavone] results in decreased expression of CNN2 mRNA (PMID 19737545)
- andrographolide inhibits the reaction [Acetaminophen results in increased expression of COL1A1 mRNA] (PMID 29355602)
- andrographolide inhibits the reaction [TGFB1 protein results in increased expression of COL1A1 mRNA] (PMID 31706003)
- andrographolide inhibits the reaction [Acetaminophen results in increased expression of COL1A2 mRNA] (PMID 29355602)
- andrographolide inhibits the reaction [Acetaminophen results in increased expression of COL3A1 mRNA] (PMID 29355602)
- andrographolide inhibits the reaction [TGFB1 protein results in increased expression of COL3A1 mRNA] (PMID 31706003)
- andrographolide inhibits the reaction [TGFB1 protein results in increased expression of COL3A1 protein] (PMID 31706003)
- [andrographolide co-treated with beta-Naphthoflavone] results in decreased expression of CRCT1 mRNA (PMID 19737545)
- [andrographolide co-treated with beta-Naphthoflavone] results in decreased expression of CXCL13 mRNA (PMID 19737545)
- andrographolide inhibits the reaction [Tobacco Smoke Pollution results in increased expression of CXCL8 mRNA] (PMID 31128153)
- andrographolide inhibits the reaction [Tobacco Smoke Pollution results in increased secretion of CXCL8 protein] (PMID 31128153)
- [andrographolide co-treated with beta-Naphthoflavone] results in decreased expression of CYP17A1 mRNA (PMID 19737545)
- Acetylcysteine affects the reaction [andrographolide affects the reaction [beta-Naphthoflavone results in increased expression of CYP1A1 mRNA]] (PMID 21094198)
- andrographolide affects the reaction [beta-Naphthoflavone results in increased expression of CYP1A1 mRNA] (PMID 21094198)
- [andrographolide co-treated with benz(a)anthracene] results in increased expression of CYP1A1 mRNA (PMID 17825862)
- [andrographolide co-treated with beta-Naphthoflavone] results in increased expression of CYP1A1 mRNA (PMID 17825862)
- [andrographolide co-treated with Tetrachlorodibenzodioxin] results in increased expression of CYP1A1 mRNA (PMID 17825862)
- andrographolide promotes the reaction [beta-Naphthoflavone results in increased expression of CYP1A1 mRNA] (PMID 19737545)
- Ascorbic Acid affects the reaction [andrographolide affects the reaction [beta-Naphthoflavone results in increased expression of CYP1A1 mRNA]] (PMID 21094198)
- beta-Naphthoflavone promotes the reaction [andrographolide results in increased expression of CYP1A1 mRNA] (PMID 21963808)
- Buthionine Sulfoximine promotes the reaction [andrographolide affects the reaction [beta-Naphthoflavone results in increased expression of CYP1A1 mRNA]] (PMID 21094198)
- Glutathione affects the reaction [andrographolide affects the reaction [beta-Naphthoflavone results in increased expression of CYP1A1 mRNA]] (PMID 21094198)
- Hydrogen Peroxide promotes the reaction [andrographolide affects the reaction [beta-Naphthoflavone results in increased expression of CYP1A1 mRNA]] (PMID 21094198)
- Resveratrol inhibits the reaction [[andrographolide co-treated with benz(a)anthracene] results in increased expression of CYP1A1 mRNA] (PMID 17825862)
- [andrographolide co-treated with benz(a)anthracene] results in increased expression of CYP1A2 mRNA (PMID 17825862)
- [andrographolide co-treated with beta-Naphthoflavone] results in increased expression of CYP1A2 mRNA (PMID 19737545)
- [andrographolide co-treated with benz(a)anthracene] results in increased expression of CYP1B1 mRNA (PMID 17825862)
- andrographolide promotes the reaction [beta-Naphthoflavone results in increased expression of CYP1B1 mRNA] (PMID 19737545)
- beta-Naphthoflavone promotes the reaction [andrographolide results in increased expression of CYP2A4 mRNA] (PMID 19737545)
- [andrographolide co-treated with beta-Naphthoflavone] results in increased expression of CYP2B10 mRNA (PMID 19737545)
- [andrographolide co-treated with beta-Naphthoflavone] results in increased expression of CYP2B9 mRNA (PMID 19737545)
- [andrographolide co-treated with beta-Naphthoflavone] results in increased expression of CYP3A11 mRNA (PMID 19737545)
- [andrographolide co-treated with beta-Naphthoflavone] results in increased expression of DDC mRNA (PMID 19737545)
- [andrographolide co-treated with beta-Naphthoflavone] results in increased expression of EID3 mRNA (PMID 19737545)
- andrographolide inhibits the reaction [Tobacco Smoke Pollution results in increased expression of EZH2 protein] (PMID 31128153)
- andrographolide inhibits the reaction [[1-Methyl-3-isobutylxanthine co-treated with Dexamethasone co-treated with INS1 protein] results in increased expression of FASN mRNA] (PMID 27475717)
- andrographolide inhibits the reaction [[1-Methyl-3-isobutylxanthine co-treated with Dexamethasone co-treated with INS1 protein] results in increased expression of FASN protein] (PMID 27475717)
- andrographolide inhibits the reaction [TGFB1 protein results in increased expression of FN1 protein] (PMID 31706003)
- andrographolide inhibits the reaction [Acetaminophen results in decreased expression of GCLC mRNA] (PMID 29355602)
- [andrographolide co-treated with beta-Naphthoflavone] results in increased expression of GCLM mRNA (PMID 19737545)
- andrographolide inhibits the reaction [Acetaminophen results in decreased expression of GCLM mRNA] (PMID 29355602)
- [Polylactic Acid-Polyglycolic Acid Copolymer co-treated with andrographolide] inhibits the reaction [sodium arsenite results in increased activity of GPT protein] (PMID 26485141)
- andrographolide inhibits the reaction [[Tobacco Smoke Pollution results in increased abundance of Particulate Matter] which results in increased cleavage of GSDMD protein] (PMID 37987454)
- andrographolide inhibits the reaction [[1-Methyl-3-isobutylxanthine co-treated with Dexamethasone co-treated with INS1 protein] results in increased phosphorylation of GSK3B protein] (PMID 27475717)
- [andrographolide co-treated with beta-Naphthoflavone] results in increased expression of GSTM2 mRNA (PMID 19737545)
- [andrographolide co-treated with beta-Naphthoflavone] results in increased expression of GSTM3 mRNA (PMID 19737545)
- [andrographolide co-treated with beta-Naphthoflavone] results in increased expression of GSTM4 mRNA (PMID 19737545)
- andrographolide inhibits the reaction [Acetaminophen results in decreased expression of HMOX1 mRNA] (PMID 29355602)
- andrographolide inhibits the reaction [Tobacco Smoke Pollution results in increased expression of HOTAIR mRNA] (PMID 31128153)
- [andrographolide co-treated with beta-Naphthoflavone] results in decreased expression of HP mRNA (PMID 19737545)
- [andrographolide co-treated with beta-Naphthoflavone] results in increased expression of HPGD mRNA (PMID 19737545)
- [andrographolide co-treated with beta-Naphthoflavone] results in decreased expression of IKBKE mRNA (PMID 19737545)
- andrographolide inhibits the reaction [[Tobacco Smoke Pollution results in increased abundance of Particulate Matter] which results in increased secretion of IL1B protein] (PMID 37987454)
- andrographolide inhibits the reaction [[Tobacco Smoke Pollution results in increased abundance of Particulate Matter] which results in increased secretion of IL6 protein] (PMID 37987454)
- andrographolide inhibits the reaction [Tobacco Smoke Pollution results in increased expression of IL6 mRNA] (PMID 31128153)
- andrographolide inhibits the reaction [Tobacco Smoke Pollution results in increased secretion of IL6 protein] (PMID 31128153)
- andrographolide inhibits the reaction [[1-Methyl-3-isobutylxanthine co-treated with Dexamethasone co-treated with INS1 protein] results in increased expression of PPARG protein] (PMID 27475717)
- andrographolide inhibits the reaction [[1-Methyl-3-isobutylxanthine co-treated with Dexamethasone co-treated with INS1 protein] results in increased expression of SCD1 mRNA] (PMID 27475717)
- andrographolide inhibits the reaction [[1-Methyl-3-isobutylxanthine co-treated with Dexamethasone co-treated with INS1 protein] results in increased expression of SCD1 protein] (PMID 27475717)
- andrographolide inhibits the reaction [[1-Methyl-3-isobutylxanthine co-treated with Dexamethasone co-treated with INS1 protein] results in increased phosphorylation of MAPK1 protein] (PMID 27475717)
- andrographolide inhibits the reaction [[1-Methyl-3-isobutylxanthine co-treated with Dexamethasone co-treated with INS1 protein] results in increased phosphorylation of MAPK3 protein] (PMID 27475717)
- [andrographolide co-treated with beta-Naphthoflavone] results in increased expression of KRT5 mRNA (PMID 19737545)
- andrographolide inhibits the reaction [TGFB1 protein results in increased phosphorylation of MAPK1 protein] (PMID 31706003)
- andrographolide inhibits the reaction [TGFB1 protein results in increased phosphorylation of MAPK3 protein] (PMID 31706003)
- andrographolide inhibits the reaction [TGFB1 protein results in increased expression of MMP2 mRNA] (PMID 31706003)
- andrographolide inhibits the reaction [TGFB1 protein results in increased expression of MMP9 mRNA] (PMID 31706003)
- [andrographolide co-treated with beta-Naphthoflavone] results in increased expression of NECAB1 mRNA (PMID 19737545)
- NFE2L2 gene mutant form results in decreased susceptibility to andrographolide (PMID 29355602)
- [andrographolide co-treated with beta-Naphthoflavone] results in decreased expression of NGB mRNA (PMID 19737545)
- andrographolide inhibits the reaction [[Tobacco Smoke Pollution results in increased abundance of Particulate Matter] which results in increased expression of NLRP3 protein] (PMID 37987454)
- [andrographolide co-treated with beta-Naphthoflavone] results in increased expression of NQO1 mRNA (PMID 19737545)
- andrographolide promotes the reaction [Acetaminophen results in increased expression of NQO1 mRNA] (PMID 29355602)
- andrographolide inhibits the reaction [TGFB1 protein results in increased expression of PCNA protein] (PMID 31706003)
- [andrographolide co-treated with beta-Naphthoflavone] results in decreased expression of PDZRN3 mRNA (PMID 19737545)
- [andrographolide co-treated with beta-Naphthoflavone] results in increased expression of PHOSPHO1 mRNA (PMID 19737545)
- [andrographolide co-treated with beta-Naphthoflavone] results in decreased expression of PLSCR1 mRNA (PMID 19737545)
- [andrographolide co-treated with beta-Naphthoflavone] results in increased expression of POR mRNA (PMID 19737545)
- [andrographolide co-treated with beta-Naphthoflavone] results in increased expression of PTGR1 mRNA (PMID 19737545)
- [andrographolide co-treated with beta-Naphthoflavone] results in decreased expression of SBPL mRNA (PMID 19737545)
- [andrographolide co-treated with beta-Naphthoflavone] results in decreased expression of SERPINA7 mRNA (PMID 19737545)
- [andrographolide co-treated with beta-Naphthoflavone] results in increased expression of SLC1A4 mRNA (PMID 19737545)
- andrographolide inhibits the reaction [TGFB1 protein results in increased phosphorylation of SMAD2 protein] (PMID 31706003)
- andrographolide inhibits the reaction [TGFB1 protein results in increased phosphorylation of SMAD3 protein] (PMID 31706003)
- [andrographolide co-treated with beta-Naphthoflavone] results in decreased expression of SPP1 mRNA (PMID 19737545)
- [andrographolide co-treated with beta-Naphthoflavone] results in increased expression of SRXN1 mRNA (PMID 19737545)
- andrographolide inhibits the reaction [Tobacco Smoke Pollution results in increased phosphorylation of STAT3 protein] (PMID 31128153)
- [andrographolide co-treated with beta-Naphthoflavone] results in decreased expression of STEAP4 mRNA (PMID 19737545)
- [andrographolide co-treated with beta-Naphthoflavone] results in increased expression of SVS3B mRNA (PMID 19737545)
- [andrographolide co-treated with beta-Naphthoflavone] results in increased expression of TDO2 mRNA (PMID 19737545)
- andrographolide inhibits the reaction [TGFB1 protein results in increased expression of TIMP1 mRNA] (PMID 31706003)
- [andrographolide co-treated with beta-Naphthoflavone] results in decreased expression of THBS1 mRNA (PMID 19737545)
- [andrographolide co-treated with beta-Naphthoflavone] results in increased expression of TMPRSS11F mRNA (PMID 19737545)
- andrographolide inhibits the reaction [[Tobacco Smoke Pollution results in increased abundance of Particulate Matter] which results in increased expression of TXNIP protein] (PMID 37987454)
- [andrographolide co-treated with beta-Naphthoflavone] results in increased expression of UGT1A6 mRNA (PMID 19737545)
- [andrographolide co-treated with beta-Naphthoflavone] results in increased expression of UGT2B35 mRNA (PMID 19737545)
- [andrographolide co-treated with beta-Naphthoflavone] results in increased expression of UGT2B5 mRNA (PMID 19737545)
- [andrographolide co-treated with beta-Naphthoflavone] results in decreased expression of VCAM1 mRNA (PMID 19737545)
- [andrographolide co-treated with beta-Naphthoflavone] results in decreased expression of VIL1 mRNA (PMID 19737545)
- [andrographolide co-treated with beta-Naphthoflavone] results in decreased expression of VIM mRNA (PMID 19737545)
- andrographolide inhibits the reaction [Tobacco Smoke Pollution results in increased expression of VIM protein] (PMID 31128153)

Effects on cell and tissue processes:
- andrographolide results in increased apoptotic process, in NIH 3T3 Cells (PMID 31706003)
- [TGFB1 protein co-treated with andrographolide] results in increased apoptotic process, in NIH 3T3 Cells (PMID 31706003)
- andrographolide inhibits the reaction [[Tobacco Smoke Pollution results in increased abundance of Particulate Matter] which results in decreased cell growth], in Insulin-Secreting Cells (PMID 37987454)
- andrographolide inhibits the reaction [TGFB1 protein results in increased cellular metabolic process], in NIH 3T3 Cells (PMID 31706003)
- andrographolide inhibits the reaction [[[Tobacco Smoke Pollution results in increased abundance of Particulate Matter] which affects glucose metabolic process] which results in increased abundance of Blood Glucose], in Serum (PMID 37987454)
- [andrographolide co-treated with Polylactic Acid-Polyglycolic Acid Copolymer] inhibits the reaction [sodium arsenite results in increased glutathione biosynthetic process], in Liver (PMID 26485141)
- andrographolide inhibits the reaction [sodium arsenite results in increased glutathione biosynthetic process], in Liver (PMID 26485141)
- andrographolide inhibits the reaction [[1-Methyl-3-isobutylxanthine co-treated with Dexamethasone co-treated with INS1 protein] results in increased lipid biosynthetic process], in 3T3-L1 Cells (PMID 27475717)
- andrographolide inhibits the reaction [Acetaminophen results in increased lipid oxidation], in Liver (PMID 29355602)
- andrographolide inhibits the reaction [[Acetaminophen results in increased lipid oxidation] which results in increased abundance of Malondialdehyde], in Liver (PMID 29355602)
- Quercetin affects the reaction [[sodium arsenate affects metabolic process] which affects the abundance of andrographolide], in Intestines (PMID 37797956)
- [sodium arsenate affects metabolic process] which affects the abundance of andrographolide, in Intestines (PMID 37797956)
- andrographolide inhibits the reaction [Tobacco Smoke Pollution results in increased morphogenesis of an epithelium], in Bronchioles (PMID 31128153)
- andrographolide inhibits the reaction [[[Tobacco Smoke Pollution results in increased abundance of Particulate Matter] which results in increased negative regulation of insulin secretion] which results in increased secretion of INS1 protein], in Serum (PMID 37987454)
- andrographolide results in increased negative regulation of reactive oxygen species biosynthetic process, in Liver (PMID 29355602)
- andrographolide inhibits the reaction [[Lipopolysaccharides affects nitric oxide metabolic process] which results in increased abundance of Nitric Oxide], in Microglia, Cell Line (PMID 39032793)
- andrographolide inhibits the reaction [Acetaminophen results in increased positive regulation of cellular extravasation], in Leukocytes, Liver (PMID 29355602)
- andrographolide inhibits the reaction [Tobacco Smoke Pollution results in increased positive regulation of cellular extravasation], in Leukocytes, Mononuclear, Lung (PMID 31128153)
- andrographolide inhibits the reaction [Tobacco Smoke Pollution results in increased positive regulation of cellular extravasation], in Neutrophils, Lung (PMID 31128153)
- andrographolide inhibits the reaction [Acetaminophen results in increased positive regulation of collagen biosynthetic process], in Liver (PMID 29355602)
- andrographolide inhibits the reaction [Tobacco Smoke Pollution results in increased positive regulation of collagen biosynthetic process], in Lung (PMID 31128153)
- NFE2L2 gene mutant form inhibits the reaction [andrographolide inhibits the reaction [Acetaminophen results in increased positive regulation of collagen biosynthetic process]], in Liver (PMID 29355602)
- andrographolide inhibits the reaction [[Tobacco Smoke Pollution results in increased abundance of Particulate Matter] which results in increased positive regulation of cytokine production involved in inflammatory response], in Serum (PMID 37987454)
- andrographolide inhibits the reaction [Tobacco Smoke Pollution results in increased positive regulation of epithelial to mesenchymal transition], in Lung (PMID 31128153)
- andrographolide inhibits the reaction [Acetaminophen results in increased positive regulation of hepatic stellate cell activation], in Liver (PMID 29355602)
- NFE2L2 gene mutant form inhibits the reaction [andrographolide inhibits the reaction [Acetaminophen results in increased positive regulation of hepatic stellate cell activation]], in Liver, Hepatic Stellate Cells (PMID 29355602)
- andrographolide promotes the reaction [Acetaminophen results in increased positive regulation of protein import into nucleus], in Liver (PMID 29355602)
- andrographolide promotes the reaction [[Acetaminophen results in increased positive regulation of protein import into nucleus] which affects the localization of NFE2L2 protein], in Liver (PMID 29355602)
- andrographolide results in increased positive regulation of protein import into nucleus, in Liver (PMID 29355602)
- [andrographolide results in increased positive regulation of protein import into nucleus] which affects the localization of NFE2L2 protein, in Liver (PMID 29355602)
- andrographolide inhibits the reaction [[Tobacco Smoke Pollution results in increased abundance of Particulate Matter] which results in increased positive regulation of pyroptosis], in Pancreas (PMID 37987454)
- andrographolide inhibits the reaction [Acetaminophen results in increased positive regulation of reactive oxygen species biosynthetic process], in Liver (PMID 29355602)
- NFE2L2 gene mutant form inhibits the reaction [andrographolide inhibits the reaction [Acetaminophen results in increased positive regulation of reactive oxygen species biosynthetic process]], in Liver (PMID 29355602)
- [andrographolide co-treated with Polylactic Acid-Polyglycolic Acid Copolymer] inhibits the reaction [sodium arsenite results in increased reactive oxygen species biosynthetic process], in Liver (PMID 26485141)
- andrographolide inhibits the reaction [sodium arsenite results in increased reactive oxygen species biosynthetic process], in Liver (PMID 26485141)
- andrographolide inhibits the reaction [Tobacco Smoke Pollution results in increased response to xenobiotic stimulus], in Lung (PMID 31128153)
- andrographolide inhibits the reaction [[Tobacco Smoke Pollution results in increased response to xenobiotic stimulus] which results in increased susceptibility to Methacholine Chloride], in Lung (PMID 31128153)
- [andrographolide co-treated with Polylactic Acid-Polyglycolic Acid Copolymer] inhibits the reaction [sodium arsenite results in increased superoxide dismutase activity], in Liver (PMID 26485141)
- andrographolide inhibits the reaction [sodium arsenite results in increased superoxide dismutase activity], in Liver (PMID 26485141)
